Norspermidine biosynthesis
Production of Norspermidine Contributes to Aminoglycoside Resistance in pmrAB Mutants of Pseudomonas aeruginosa. Arnaud Bolard, et al. Antimicrob Agents Chemother. 2019 Oct;63(10):e01044-19. PMC6761568, F5

Norspermidine biosynthesis. The putative pathway of norspermidine synthesis in P. aeruginosa and the previously identified pathway of norspermidine biosynthesis in Vibrionales are represented with black and gray lines respectively.
